1,4-dihydroxy-2-naphthoate biosynthesis in Leuconostoc citreum (strain KM20)

Class: Quinol/quinone metabolism

Sub-pathway: 1,4-dihydroxy-2-naphthoate from chorismate
Step 2 of 7: 2-succinyl-5-enolpyruvyl-6-hydroxy-3-cyclohexene-1-carboxylate synthase, gene menD (LCK_00952), UniProt B1MZ27, EC 2.2.1.9
  isochorismate + 2-oxoglutarate + H(+) = 5-enolpyruvoyl-6-hydroxy-2-succinyl-cyclohex-3-ene-1-carboxylate + CO2 [RHEA:25593]
  Cofactors: Mg(2+), Mn(2+), thiamine diphosphate
  Evidence for the pathway: by sequence model
